Pathway figure: Analysis of the glycolysis/gluconeogenesis metabolic pathway
Paper: Combined Transcriptome and Metabolome Analysis Reveals That Carbon Catabolite Repression Governs Growth and Pathogenicity in Verticillium dahliae. Yuan Wang, et al. Int J Mol Sci. 2024 Nov;25(21). PMC11546859, F11
Automatic matches of the figure's words to Homo sapiens gene names (unchecked): GALM, GPI, DLAT, GAPDH, DLD, PDC, PDHB

Caption: Analysis of the glycolysis/gluconeogenesis metabolic pathway. Circles represent metabolites, gray circles represent non-DEMs, green circles represent DEMs, which are highlighted in the dashed rectangular box for emphasis. Arrows indicate the direction of reaction, and the genes encoding the enzymes catalyzing the reaction are displayed at the corresponding positions. The dashed arrows indicate connections to other related metabolic pathways. The heatmap represents the expression level of genes or metabolites
